A KEGG ortholog group

## Pathways
* cGMP-PKG signaling pathway (map04022)
* Hormone signaling (map04081)
* Vascular smooth muscle contraction (map04270)
* Fluid shear stress and atherosclerosis (map05418)

## Functional classification
* KEGG Orthology (KO) > Brite Hierarchies > Protein families: signaling and cellular processes > Cytokines and neuropeptides
* Cytokines and neuropeptides > Neuropeptides > Unclassified

This ortholog is natriuretic peptide C.
KEGG ortholog K12336
Symbol: NPPC

## Genes in model organisms
* Homo sapiens (human): NPPC
* Mus musculus (house mouse): Nppc
* Rattus norvegicus (rat): Nppc
* Danio rerio (zebrafish): nppal, nppc

## References
* Tawaragi Y et al. Gene and precursor structures of human C-type natriuretic peptide. Biochem Biophys Res Commun 175:645-51 (1991) PMID:2018508
* Inoue K et al. Four functionally distinct C-type natriuretic peptides found in fish reveal evolutionary history of the natriuretic peptide system. Proc Natl Acad Sci U S A 100:10079-84 (2003) doi:10.1073/pnas.1632368100
